Participants:
- a 1,2-diacylglycerol [1,2-diglyceride]: CHEBI:49172; formula C5H6O5R2, charge 0; SMILES [1*]C(=O)OCC(CO)OC([2*])=O
- an acyl-CoA [acyl-CoA(4−)]: CHEBI:58342; formula C22H31N7O17P3SR, charge -4; SMILES [1*]C(=O)SCCNC(=O)CCNC(=O)[C@H](O)C(C)(C)COP(=O)([O-])OP(=O)([O-])OC[C@H]1O[C@@H](n2cnc3c(N)ncnc32)[C@H](O)[C@@H]1OP(=O)([O-])[O-]
- a triacylglycerol [triglyceride]: CHEBI:17855; formula C6H5O6R3, charge 0; SMILES [1*]C(=O)OCC(COC([3*])=O)OC([2*])=O
- CoA [coenzyme A(4−)]: CHEBI:57287; formula C21H32N7O16P3S, charge -4; SMILES CC(C)(COP(=O)([O-])OP(=O)([O-])OC[C@H]1O[C@@H](n2cnc3c(N)ncnc32)[C@H](O)[C@@H]1OP(=O)([O-])[O-])[C@@H](O)C(=O)NCCC(=O)NCCS
Reaction SMILES (left to right): [1*]C(=O)OCC(CO)OC([2*])=O.[1*]C(=O)SCCNC(=O)CCNC(=O)[C@H](O)C(C)(C)COP(=O)([O-])OP(=O)([O-])OC[C@H]1O[C@@H](N2C=NC3=C2N=CN=C3N)[C@H](O)[C@@H]1OP(=O)([O-])[O-]>>[1*]C(=O)OCC(COC([3*])=O)OC([2*])=O.CC(C)(COP(=O)([O-])OP(=O)([O-])OC[C@H]1O[C@@H](N2C=NC3=C2N=CN=C3N)[C@H](O)[C@@H]1OP(=O)([O-])[O-])[C@@H](O)C(=O)NCCC(=O)NCCS
Status: preliminary, chemically balanced.

Literature: PMID:15262939

These participants make up RHEA:78183: a 1,2-diacylglycerol + an acyl-CoA = a triacylglycerol + CoA
